LIG1: innate immunity interactions
Curated in InnateDB. Organism: Homo sapiens.

- EGR1 interacts with LIG1 (physical association; LIG1 dna). chromatin immunoprecipitation assay, monocyte, peripheral blood, PMID 19374776